MNXR143864: phenylethanol glucosyltransferase

Reaction: UDP (MNXM1102128) + H(+) (MNXM1) + Phenylethyl beta-D-glucopyranoside (MNXM728411) = UDP-alpha-D-glucose (MNXM1364019) + 2-phenylethanol (MNXM2476)
Mass and charge balanced.
EC numbers: 2.4.1

The same reaction in each source database:
- MetaCyc RXN-13540 (phenylethanol glucosyltransferase): UDP-alpha-D-glucose + 2-phenylethanol => 2-phenylethyl beta-D-glucopyranoside + UDP + H+
- ModelSEED rxn48549 (phenylethanol glucosyltransferase): UDP-glucose + 2-phenylethanol = UDP + 2-phenylethyl beta-D-glucopyranoside
